arachidonyl-2-chloroethylamide
organism not stated, Comparative Toxicogenomics Database, MeSH C119325

Arachidonyl-2-chloroethylamide results in increased activity of protein:
- TRPV1 (PMID 18234885)

Interactions in context:
- arachidonyl-2-chloroethylamide binds to and results in increased activity of CNR1 protein (PMID 18234885)
